D-ribose degradation in Levilactobacillus brevis (strain ATCC 367 / BCRC 12310 / CIP 105137 / JCM 1170 / LMG 11437 / NCIMB 947 / NCTC 947) (Lactobacillus brevis)

Class: Carbohydrate metabolism

Sub-pathway: D-ribose 5-phosphate from beta-D-ribopyranose
Step 1 of 2: D-ribose pyranase, gene rbsD (LVIS_1589), UniProt Q03Q56, EC 5.4.99.62
  beta-D-ribopyranose = beta-D-ribofuranose [RHEA:25432]
  Location: Cytoplasm
  Function: Catalyzes the interconversion of beta-pyran and beta-furan forms of D-ribose.
  Evidence for the pathway: by sequence model
